SIK2 (Homo sapiens): relations recorded in Comparative Toxicogenomics Database
Pathway Commons computed the links between genes from records about chemicals. Many just mean that two genes share a chemical or a treatment in the cited papers.

SIK2 has its expression controlled by NOG [PMID 27188386].
SIK2 is affected by Arsenic [PMID 25304211]; FR900359 [PMID 37730182]; Zinc deficiency [PMID 18593933]; aflatoxin B1 [PMID 30157460]; bisphenol A [PMID 31601247]; butanal [PMID 26079696]; cobalt dichloride [PMID 19376846]; copper(II) sulfate [PMID 19549813]; coumarin [PMID 35688186]; dexamethasone [PMID 25047013]; dicrotophos [PMID 28302478]; dorsomorphin [PMID 27188386]; doxorubicin [PMID 29803840]; fulvestrant [PMID 31601247]; methyl methanesulfonate [PMID 23649840]; nickel atom [PMID 25583101]; paracetamol [PMID 22230336, 33387578]; phenylmercury acetate [PMID 26272509, 27188386]; quercetin [PMID 35688186]; rifampicin [PMID 24552687]; valproic acid [PMID 23179753, 24383497].